Hemiballismus
Organism: Homo sapiens
Source: DisGeNet, disease

Members (6):
CP, DRD2, HTR2A, OPRM1, PDYN, PPP1R1B